A compound

## Properties
- Formula: C18H20N2S
- Exact mass: 296.1347
- Mol weight: 296.43

The compound described above: Methdilazine
KEGG compound C07175

## Comment
- Same as: D04979

## Cross-references
- CAS: 1982-37-2
- PubChem: 9384
- ChEBI: 6823
- J-GLOBAL: J7.838G
